Pathway: chorismate biosynthesis
Organism: Dechloromonas aromatica (strain RCB)

Class: Metabolic intermediate biosynthesis

Sub-pathway: chorismate from D-erythrose 4-phosphate and phosphoenolpyruvate
Step 2 of 7: 3-dehydroquinate synthase, gene aroB (Daro_0216), UniProt Q47JK6, EC 4.2.3.4
  7-phospho-2-dehydro-3-deoxy-D-arabino-heptonate = 3-dehydroquinate + phosphate [RHEA:21968]
  Cofactors: Co(2+), Zn(2+), NAD(+)
  Location: Cytoplasm
  Function: Catalyzes the conversion of 3-deoxy-D-arabino-heptulosonate 7-phosphate (DAHP) to dehydroquinate (DHQ).
  Evidence for the pathway: by sequence model
Step 4 of 7: Shikimate dehydrogenase (NADP(+)), gene aroE (Daro_3907), UniProt Q478U6, EC 1.1.1.25
  shikimate + NADP(+) = 3-dehydroshikimate + NADPH + H(+) [RHEA:17737]
  Evidence for the pathway: by sequence model
Step 5 of 7: Shikimate kinase, gene aroK (Daro_0215), UniProt Q47JK7, EC 2.7.1.71
  shikimate + ATP = 3-phosphoshikimate + ADP + H(+) [RHEA:13121]
  Cofactors: Mg(2+)
  Location: Cytoplasm
  Evidence for the pathway: by sequence model
Step 7 of 7: Chorismate synthase, gene aroC (Daro_0858), UniProt Q47HR7, EC 4.2.3.5
  5-O-(1-carboxyvinyl)-3-phosphoshikimate = chorismate + phosphate [RHEA:21020]
  Cofactors: FMNH2
  Function: Catalyzes the anti-1,4-elimination of the C-3 phosphate and the C-6 proR hydrogen from 5-enolpyruvylshikimate-3-phosphate (EPSP) to yield chorismate, which is the branch point compound that serves as the starting substrate for the three terminal pathways of aromatic amino acid biosynthesis. This reaction introduces a second double bond into the aromatic ring system.
  Evidence for the pathway: by sequence model
